Chemokine-like factor 1: A promising therapeutic target in human diseases
Chemokine-like factor 1: A promising therapeutic target in human diseases. Xiaopeng Cai, et al. Exp Biol Med (Maywood). 2020 Oct;245(16):1518-1528. PMC7553088, F3

Schematic overview of chemokine-like factor 1 (CKLF1) involved in asthma via NF-κB signaling pathway. In a mouse model of asthma, CKLF1 expression was increased in lung tissue, meanwhile, NF-κB was less localized in cytoplasm but more in nucleus which may induce Th2 cells to secrete pro-inflammatory cytokines. (A color version of this figure is available in the online journal.)

Possible Homo sapiens genes, matched automatically to the figure's text: CKLF, CHUK, IKBKB, IKBKG, IKBKE, TBK1, CCR4, CNOT6, NFKB1, RELA, RELB, REL, NFKB2, IL4, IL5, IL13, IL9, WDTC1, ATP8A2
